Gluconeogenesis in Leifsonia xyli subsp. xyli (strain CTCB07)

Class: Carbohydrate biosynthesis

Member: Phosphoenolpyruvate carboxykinase [GTP], gene pckG (Lxx04240), UniProt Q6AGS4, EC 4.1.1.32
  oxaloacetate + GTP = phosphoenolpyruvate + GDP + CO2 [RHEA:10388]
  Cofactors: Mn(2+)
  Location: Cytoplasm
  Function: Catalyzes the conversion of oxaloacetate (OAA) to phosphoenolpyruvate (PEP), the rate-limiting step in the metabolic pathway that produces glucose from lactate and other precursors derived from the citric acid cycle.
  Evidence for the pathway: by sequence model
Member: Triosephosphate isomerase, gene tpiA (Lxx11540), UniProt Q6AF43, EC 5.3.1.1
  D-glyceraldehyde 3-phosphate = dihydroxyacetone phosphate [RHEA:18585]
  Location: Cytoplasm
  Function: Involved in the gluconeogenesis. Catalyzes stereospecifically the conversion of dihydroxyacetone phosphate (DHAP) to D-glyceraldehyde-3-phosphate (G3P).
  Evidence for the pathway: by sequence model
